uncharacterized protein
KEGG ortholog K09973

Functional classification
KEGG Orthology (KO) > Not Included in Pathway or Brite > Poorly characterized > Function unknown

Genes in model organisms
Escherichia coli K-12 MG1655: ybaP

Cross-references
COG: COG3735
